Lzts2 (MGI:MGI:2385095)
GO-CAM causal activity model. Organism: Mus musculus.

Annotated activities:
- Lzts2 acts causally upstream of or within primary ureteric bud growth [PMID 21949185]
- Lzts2 acts causally upstream of or within ureter morphogenesis [PMID 21949185]
- Lzts2 acts causally upstream of or within negative regulation of cell population proliferation [PMID 23275340]
- Lzts2 acts causally upstream of or within Wnt signaling pathway (occurs in fibroblast) [PMID 23275340]
- Lzts2 acts causally upstream of or within negative regulation of protein localization to nucleus [PMID 23275340]
- Lzts2 acts causally upstream of or within negative regulation of Wnt signaling pathway [PMID 21949185]
- Lzts2 acts causally upstream of or within kidney development (results in development of metanephros) [PMID 21949185]
- Lzts2 acts causally upstream of or within negative regulation of canonical Wnt signaling pathway [PMID 23275340]
Other statements:
- Lzts2 (located in cytoplasm (part of fibroblast)) [PMID 23275340]